# ADM signalling
Organism: Homo sapiens
Source: CellChatDB v2

Ligand -> receptor pairs (+ joins subunits):
ADM -> CALCR+RAMP1 (secreted signaling; PMID 33462236)
ADM -> CALCR+RAMP2 (secreted signaling; PMID 33462236)
ADM -> CALCR+RAMP3 (secreted signaling; PMID 33462236)

Ligand-side genes: ADM (Pro-adrenomedullin)
Receptor genes: CALCR (Calcitonin receptor); RAMP1 (Receptor activity-modifying protein 1); RAMP2 (Receptor activity-modifying protein 2); RAMP3 (Receptor activity-modifying protein 3)